EC 2.4.1.135: galactosylgalactosylxylosylprotein 3-beta-glucuronosyltransferase

Reaction catalysed:
- 3-O-(beta-D-galactosyl-(1->3)-beta-D-galactosyl-(1->4)-beta-D-xylosyl)-L-seryl-[protein] + UDP-alpha-D-glucuronate = 3-O-(beta-D-GlcA-(1->3)-beta-D-Gal-(1->3)-beta-D-Gal-(1->4)-beta-D-Xyl)-L-seryl-[protein] + UDP + H(+)
Other names: glucuronosyltransferase I; uridine diphosphate glucuronic acid:acceptor glucuronosyltransferase
Comments:
- Involved in the biosynthesis of the linkage region of glycosaminoglycan chains as part of proteoglycan biosynthesis (chondroitin, dermatan and heparan sulfates).
Class: Transferases (EC 2.-.-.-) > Glycosyltransferases (EC 2.4.-.-) > Hexosyltransferases (EC 2.4.1.-)
Rhea reactions: 3-O-(beta-D-galactosyl-(1->3)-beta-D-galactosyl-(1->4)-beta-D-xylosyl)-L-seryl-[protein] + UDP-alpha-D-glucuronate = 3-O-(beta-D-GlcA-(1->3)-beta-D-Gal-(1->3)-beta-D-Gal-(1->4)-beta-D-Xyl)-L-seryl-[protein] + UDP + H(+) (RHEA:24168); 3-O-(beta-D-galactosyl-(1->3)-beta-D-galactosyl-(1->4)-beta-D-2-O-phosphoxylosyl)-L-seryl-[protein] + UDP-alpha-D-glucuronate = 3-O-[beta-D-GlcA-(1->3)-beta-D-Gal-(1->3)-beta-D-Gal-(1->4)-beta-D-2-O-P-Xyl]-L-seryl-[protein] + UDP + H(+) (RHEA:56508)
Cofactors recorded on its proteins: Mn(2+) (15)
Pathways recorded on its proteins:
- Protein modification; protein glycosylation (15)

Swiss-Prot proteins (16 in 8 organisms):
- Caenorhabditis elegans: sqv-8 (Q09363)
- Canis lupus familiaris (Dog) (Canis familiaris): B3GAT1 (Q5CB03), B3GAT2 (Q5CAZ6)
- Cricetulus griseus (Chinese hamster) (Cricetulus barabensis griseus): B3GAT3 (Q9WU47)
- Drosophila melanogaster (Fruit fly): GlcAT-P (Q9VTG7), GlcAT-S (Q9VLA1), GlcAT-I (O97422)
- Homo sapiens (Human): B3GAT1 (Q9P2W7), B3GAT2 (Q9NPZ5), B3GAT3 (O94766)
- Mus musculus (Mouse): B3gat1 (Q9CW73), B3gat2 (P59270), B3gat3 (P58158)
- Pan troglodytes (Chimpanzee): B3GAT1 (Q5CB04)
- Rattus norvegicus (Rat): B3gat1 (O35789), B3gat2 (Q9Z137)
